Organism: Pseudomonas aeruginosa PAO1
Location: Unknown
General function: positive regulation of secondary metabolite biosynthetic process, positive regulation of cellular biosynthetic process
Specific function: zinc ion binding

## Gene Ontology
Function: zinc ion binding
Process: positive regulation of secondary metabolite biosynthetic process; positive regulation of cellular biosynthetic process

Protein: repressor, PtrB New product name: repressor, PtrB (ptrB, PA0612); also called ptrB